# GTF2F1
Organism: Homo sapiens

Complexes listed under this subunit:
GTF2F1, CTDP1 [PDB; PDB:1onv, PDB:2k7l, PDB:1j2x]
HPFH(-198) complex: DNMT1, GTF2F1, HBG1, GTF2H4 [Compleat; PMID 17114178]